ZNF566 (Homo sapiens): relations recorded in Comparative Toxicogenomics Database

ZNF566 is affected by 2,3,7,8-tetrachlorodibenzodioxine [PMID 20106945]; aflatoxin B1 [PMID 30157460]; all-trans-retinoic acid [PMID 33167477]; aristolochic acid A [PMID 33212167]; benzo[a]pyrene [PMID 27901495]; coumarin [PMID 35688186]; cyclosporin A [PMID 25562108]; dioxygen [PMID 24236059]; nickel atom [PMID 23195993]; testosterone [PMID 33359661]; valproic acid [PMID 23179753, 25979313, 28001369]; vorinostat [PMID 27188386].